# APOBEC3B
Organism: Homo sapiens
Identifier: Q9UH17
Protein name: DNA dC->dU-editing enzyme APOBEC-3B

Regulation collected from pathway and interaction resources:
1. PRKACA (cAMP-dependent protein kinase catalytic subunit alpha) inhibits APOBEC3B [PhosphoSite, SIGNOR; PMID 31165764]
2. hsa-miR-138-5p targets the mRNA of APOBEC3B [miRTarBase; PMID 34704004]
3. Phosphorylation at Thr214 by PRKACA [PhosphoSite, SIGNOR; PMID 31165764]

Intercellular roles and location: intracellular